One subsystem of Smallbone2013 - Yeast metabolic model with modular rate law, merged with Pritchard 2002 (BioModels BIOMD0000000473), a genome-scale metabolic model of Saccharomyces cerevisiae S288C: 16 reactions.
The model assigns no subsystems; reactions are grouped by the KEGG pathway of their KEGG reaction, so a group may be only a fragment of its pathway.

1. 2-isopropylmalate synthase
   3-methyl-2-oxobutanoate + acetyl-CoA ⇌ 2-isopropylmalate + CoA  (cell)

2. acetyl-Coa carboxylase
   acetyl-CoA + ATP + bicarbonate ⇌ ADP + malonyl-CoA + phosphate  (cell)

3. aldehyde dehydrogenase (acetylaldehyde, NAD)
   acetaldehyde + NAD ⇌ acetate + NADH  (cell)

4. aldehyde dehydrogenase (acetaldehyde, NADP)
   acetaldehyde + NADP(+) ⇌ acetate + NADPH  (cell)

5. fumarase
   fumarate ⇌ (S)-malate  (cell)

6. malate dehydrogenase
   (S)-malate + NAD ⇌ NADH + oxaloacetate  (cell)

7. phosphoenolpyruvate carboxykinase
   ATP + oxaloacetate ⇌ ADP + CO2 + phosphoenolpyruvate  (cell)

8. pyruvate kinase, EC 2.7.1.40
   ADP + phosphoenolpyruvate ⇌ ATP + pyruvate  (cell)

9. (R)-lactate:ferricytochrome-c 2-oxidoreductase
   (R)-lactate + 2 ferricytochrome c ⇌ 2 ferrocytochrome c + pyruvate  (cell)

10. (S)-lactate:ferricytochrome-c 2-oxidoreductase
   (S)-lactate + 2 ferricytochrome c ⇌ 2 ferrocytochrome c + pyruvate  (cell)

11. pyruvate carboxylase
   ATP + bicarbonate + pyruvate ⇌ ADP + oxaloacetate + phosphate  (cell)

12. homocitrate synthase
   2-oxoglutarate + acetyl-CoA ⇌ CoA + homocitrate  (cell)

13. L-lactaldehyde:NADP+ 1-oxidoreductase
   methylglyoxal + NADPH ⇌ (S)-lactaldehyde + NADP(+)  (cell)

14. lactaldehyde dehydrogenase
   (S)-lactaldehyde + NAD ⇌ (S)-lactate + NADH  (cell)

15. hydroxyacylglutathione hydrolase
   (R)-S-lactoylglutathione ⇌ (R)-lactate + glutathione  (cell)

16. lactoylglutathione lyase
   glutathione + methylglyoxal ⇌ (R)-S-lactoylglutathione  (cell)

Subsystem: Pyruvate metabolism